HCN2
Organism: Homo sapiens

Complexes listed under this subunit:
- HCN2 channel complex: HCN2 x4 [ComplexPortal; PMID 19555650, 17178405, 22006928, 14755292, 25580535, 19181406, 12968185; PDB:3u10]